MNXR160939: Phospholipase A2 (18:0/14:0) (phosphatidylcholine)

Reaction: 1-18:0-2-lysophosphatidylcholine + tetradecanoate = Phosphatidylcholine(18:0/14:0) + H2O
Not balanced or not checked.

The same reaction in each source database:
- BiGG PLA2PC_STC_MYRS_c (Phospholipase A2 (18:0/14:0) (phosphatidylcholine)): H+ + Tetradecanoate (n-C14:0) + 1-18:0-2-lysophosphatidylcholine = H2O H2O + Phosphatidylcholine(18:0/14:0)
